Organism: Rickettsia typhi (strain ATCC VR-144 / Wilmington)

Sub-pathway: D-alanine from L-alanine
Step 1 of 1: Alanine racemase, gene alr (RT0042), UniProt Q68XW3, EC 5.1.1.1
  L-alanine = D-alanine [RHEA:20249]
  Cofactors: pyridoxal 5'-phosphate
  Function: Catalyzes the interconversion of L-alanine and D-alanine. May also act on other amino acids.
  Evidence for the pathway: by sequence model

Pathway: D-alanine biosynthesis (amino-acid biosynthesis) in Rickettsia typhi (strain ATCC VR-144 / Wilmington).
